Primary-Amines (cpd27915) in ModelSEED biochemistry

formula CH5NR, charge 1; SMILES *C[NH3+]

MetaCyc Primary-Amines

Formed in:
- H2O + O2 + Monoamines <=> H2O2 + Aldehydes + Primary-Amines (rxn25691, EC 1.4.3.4)
- H2O + O2 + an N-(1-deoxy-D-fructos-1-yl)amine <=> H2O2 + D-glucosone + Primary-Amines (rxn58738)
- H2O + a 2-[(3S,4R,5R)-3,4,5,6-tetrahydroxy-2-oxohexylidene]amine <=> D-glucosone + Primary-Amines (rxn59965)
Consumed in:
- H2O + O2 + Primary-Amines <=> NH3 + H2O2 + Aldehydes (rxn25689, EC 1.4.3.21)
- 3-phosphoadenylylsulfate + Primary-Amines <=> Adenosine 3-5-bisphosphate + 2 H+ + Sulfamates (rxn41179, EC 2.8.2.3)
- D-Glucose + Primary-Amines <=> H2O + an N-(1-deoxy-D-fructos-1-yl)amine (rxn57164)